GNE-235
Type: synthetic organic

Targets:
- polybromo 1 [PBRM1] (inhibitor, binding; pKd 6.6; human; PMID 37702400)
- polybromo 1 [PBRM1] (inhibitor, binding; pKd 4.8; human; PMID 37702400)
- SWI/SNF related BAF chromatin remodeling complex subunit ATPase 2 [SMARCA2] (inhibitor, binding; pKd 5.2; human; PMID 37702400)